Reaction: 2,4-diamino-6-nitrotoluene = 2,4,6-triaminotoluene
Not balanced or not checked.

The same reaction in each source database:
- KEGG: 2,4-Diamino-6-nitrotoluene <=> 2,4,6-Triaminotoluene
- ModelSEED: 2,4-Diamino-6-nitrotoluene = 2,4,6-Triaminotoluene

Names: R08027

Source identifiers: KEGG R08027, ModelSEED rxn07817
MetaNetX MNXR111609
